Candidate Homo sapiens genes, from OCR of the figure and alias matching: DAXX, DAPK2, ATF4, CAMK1D, NR3C1, DAPK1, PAWR, ROCK1, DAPK3, PRKCZ, CAMK4, MYL2, TP53, GRB14, F2RL3, MYL9, MYLK3, MAPK9, BIK, ERBB4, PPP1R12A, MAP2K2, CALM1, MAP2K7, SRC, STAT3, PAG1, CSK

Caption: The nodes-and-connections strategy generating an interaction map of signaling molecule network required for the fulvestrant-induced MCF-7 cell apoptosis. (a) The in silico prediction and experimental validation of proteins functionally and/or physically interacting with the DAPK3 protein kinase (red). The Ingenuity Pathway Analysis (IPA) and other bioinformatics tools predicted 13 proteins regulating DAPK3 function or being regulated by it. Among them, requirement of three protein kinases (DAPK1, DAPK2 and ROCK1; orange) for the fulvestrant-induced MCF-7 cell apoptosis was confirmed by RNAi knockdown experiments. Although requirement of two other protein kinases (MYL2 and MYL9; open red) was unable to be confirmed by RNAi knockdown for technical limitations, requirement of MYLK3 (yellow), which regulates MYL2 and MYL9, was experimentally validated. RNAi knockdown of the other eight proteins (white) did not affect the fulvestrant-induced MCF-7 cell apoptosis. (b) An intermediate interaction map consisting of experimentally validated primary, second-generation and third-generation nodes. Two primary nodes (ERBB4 and MAPK2) are not yet connected to any other nodes. The four primary nodes have not been connected yet. (c) The interaction map of signaling molecules required for the fulvestrant-induced MCF-7 cell apoptosis. Three nodes (Myosin light chains, STAT3 and STAT5A) in this map were predicted by in silico analyses but not experimentally validated. All primary nodes are connected to each other, directly or indirectly, and the entire map is roughly divided into three sections—namely, SFK (Src family protein tyrosine kinase) signaling, DAPK signaling and other signaling molecules including BIK, TP53, MAP2Ks and MAPKs. Requirement of MAP2K7 and CSK (*) was also identified in an independently performed kinome-wide RNAi knockdown screening.
Paper: Nodes-and-connections RNAi knockdown screening: identification of a signaling molecule network involved in fulvestrant action and breast cancer prognosis. N Miyoshi, et al. Oncogenesis. 2015 Oct;4(10):e172. PMC4632093, Figure 1
Pathway figure: Nodes-and-connections strategy generating an interaction map of signaling molecule network required for the fulvestrant-induced MCF-7 cell apoptosis
